Reaction: D-alanyl-D-alanine (MNXM1364010) + L-arginine (MNXM739527) = H(+) (MNXM1) + Arg-Ala-Ala (MNXM744617) + H2O (WATER)
Mass and charge balanced.
Compounds:
- D-alanyl-D-alanine (MNXM1364010; chebi:57822), C6H12N2O3, charge 0, SMILES C[C@@H]([NH3+])C(=O)N[C@H](C)C(=O)[O-]
- L-arginine (MNXM739527; chebi:32682), C6H15N4O2, charge 1, SMILES NC(=[NH2+])NCCC[C@H]([NH3+])C(=O)[O-]
- H(+) (MNXM1; mnx:PROTON), H, charge 1, SMILES [H+]
- Arg-Ala-Ala (MNXM744617; chebi:158681), C12H24N6O4, charge 0, SMILES C[C@H](NC(=O)[C@H](C)NC(=O)[C@@H](N)CCCN=C(N)N)C(=O)O
- H2O (WATER; mnx:WATER), H2O, charge 0, SMILES [H]O[H]

The same reaction in each source database:
- BiGG: H2O H2O + Arginyl-Alanyl-Alanine = D-Alanyl-D-alanine + L-Arginine
- VMH: L-arginine + D-Alanyl-D-alanine => Water + Arginyl-Alanyl-Alanine

Names: Metabolism (Formation/Degradation) of ArgAlaAla

Source identifiers: BiGG ARGALAALAr, VMH ARGALAALAr
MetaNetX MNXR154704
